TSH signalling
Organism: Mus musculus
Source: CellChatDB v2

Ligand -> receptor pairs (+ joins subunits):
1. Tshb -> Tshr (secreted signaling; KEGG: mmu04080)
2. Cga -> Tshr (secreted signaling; KEGG: mmu04080)
3. Gphb5+Gpha2 -> Tshr (non-protein signaling; PMID 12045258)
4. Cga+Tshb -> Tshr (non-protein signaling; PMID 12045259)

Ligand-side genes: Cga (Glycoprotein hormones alpha chain); Gpha2 (Glycoprotein hormone alpha-2); Gphb5 (Glycoprotein hormone beta-5); Tshb (Thyrotropin subunit beta)
Receptor genes: Tshr (Thyrotropin receptor)